MNXR106519: UDP-N-acetylglucosamine diphosphorylase

Reaction: UTP + N-acetyl-alpha-D-glucosamine 1-phosphate + H(+) = UDP-N-acetyl-alpha-D-glucosamine + diphosphate
Mass and charge balanced.
Compounds:
- UTP (MNXM1101474; chebi:46398), C9H11N2O15P3, charge -4, SMILES O=C1C=CN([C@@H]2O[C@H](COP(=O)([O-])OP(=O)([O-])OP(=O)([O-])[O-])[C@@H](O)[C@H]2O)C(=O)N1
- N-acetyl-alpha-D-glucosamine 1-phosphate (MNXM1105798; chebi:57776), C8H14NO9P, charge -2, SMILES CC(=O)N[C@H]1[C@@H](OP(=O)([O-])[O-])O[C@H](CO)[C@@H](O)[C@@H]1O
- H(+) (MNXM1; mnx:PROTON), H, charge 1, SMILES [H+]
- UDP-N-acetyl-alpha-D-glucosamine (MNXM1104529; chebi:57705), C17H25N3O17P2, charge -2, SMILES CC(=O)N[C@H]1[C@@H](OP(=O)([O-])OP(=O)([O-])OC[C@H]2O[C@@H](N3C=CC(=O)NC3=O)[C@H](O)[C@@H]2O)O[C@H](CO)[C@@H](O)[C@@H]1O
- diphosphate (MNXM11; chebi:33019), HO7P2, charge -3, SMILES [H]OP(=O)([O-])OP(=O)([O-])[O-]
EC numbers: 2.7.7.23 (UDP-N-acetylglucosamine diphosphorylase)

The same reaction in each source database:
- BiGG UAGDP (UDP-N-acetylglucosamine diphosphorylase): Diphosphate + UDP-N-acetyl-D-glucosamine = N-Acetyl-D-glucosamine 1-phosphate + H+ + UTP C9H11N2O15P3
- BiGG UAGDP_1 (UDP-N-acetylglucosamine diphosphorylase): Diphosphate + UDP-N-acetyl-D-glucosamine = N-Acetyl-D-glucosamine 1-phosphate + UTP C9H11N2O15P3
- KEGG R00416 (UTP:N-acetyl-alpha-D-glucosamine-1-phosphate uridylyltransferase): UTP + N-Acetyl-alpha-D-glucosamine 1-phosphate <=> Diphosphate + UDP-N-acetyl-alpha-D-glucosamine
- MetaCyc NAG1P-URIDYLTRANS-RXN: UTP + N-acetyl-alpha-D-glucosamine 1-phosphate + H+ => UDP-N-acetyl-alpha-D-glucosamine + diphosphate
- Rhea 13509: N-acetyl-alpha-D-glucosamine 1-phosphate + UTP + H(+) = UDP-N-acetyl-alpha-D-glucosamine + diphosphate
- SABIO-RK 870: UTP + N-Acetyl-D-glucosamine 1-phosphate = Diphosphate + UDP-N-acetyl-D-glucosamine
- SABIO-RK 871: UTP + N-Acetyl-alpha-D-glucosamine 1-phosphate = Diphosphate + UDP-N-acetyl-D-glucosamine
- ModelSEED rxn28025 (N-acetylglucosamine-1-phosphate uridyltransferase; NAG1P-URIDYLTRANS-RXN.d; UDP-N-acetylglucosamine diphosphorylase; UDP-N-acetylglucosamine pyrophosphorylase): UTP + N-Acetyl-alpha-D-glucosamine 1-phosphate = PPi + UDP-N-acetylglucosamine
- VMH UAGDP: h + N-Acetyl-D-glucosamine 1-phosphate + UTP => Diphosphate + UDP-N-acetyl-alpha-D-glucosamine(2-)
